PTGER4: innate immunity interactions
Curated in InnateDB. Organism: Homo sapiens.

PTGER4 interacts with POLR2F (transcriptional regulation; PTGER4 dna). chromatin immunoprecipitation assay, lymphocyte, Burkitt lymphoma cell line, PMID 23994473